Ortholog: PHD finger protein 23
KEGG ortholog K27476
Symbol: PHF23

Functional classification:
KEGG Orthology (KO) > Brite Hierarchies > Protein families: genetic information processing > Membrane trafficking
Membrane trafficking > Autophagy > Other autophagy associated proteins > Others

Genes in model organisms:
Homo sapiens (human): PHF23
Mus musculus (house mouse): Phf23
Rattus norvegicus (rat): Phf23
Danio rerio (zebrafish): phf23b

References:
Wang Z et al. PHF23 (plant homeodomain finger protein 23) negatively regulates cell autophagy by promoting ubiquitination and degradation of E3 ligase LRSAM1. Autophagy 10:2158-70 (2014) PMID:25484098
